Transcription factor: CASP8 (caspase 8)
Species: Homo sapiens
Database: OmniPath curated transcription factor targets

Targets, with the resources that list them (1):
- ARC (activity regulated cytoskeleton associated protein): KEGG
